Pathway figure: Mechano-chemical transduction signaling pathways participating in the production of IL-6
Paper: Effect of Mechanical Stretch on the DNCB-induced Proinflammatory Cytokine Secretion in Human Keratinocytes. Seunghee Oh, et al. Sci Rep. 2019;9:5156. PMC6435715, Figure 5

Caption: The mechano-chemical transduction signaling pathways participating in the production of IL-6. A combinatorial pathway in response to mechanical and chemical stimulation is suggested to explain their synergetic effect in IL-6 secretion.
